Pathway figure: Pro-inflammatory Cytokine/Chemokine Production and Breast Tumor Invasion
Paper: Interaction of Low Molecular Weight Hyaluronan (LMW-HA) with CD44 and Toll-Like Receptors Promotes the Actin Filament-Associated Protein (AFAP-110)-Actin Binding and MyD88-NFκB Signaling Leading to Pro-inflammatory Cytokine/Chemokine Production and Breast Tumor Invasion. Lilly Y.W. Bourguignon, et al. Cytoskeleton (Hoboken). ;68(12):671-693. PMC3240717, Figure 9
Candidate Homo sapiens genes, from OCR of the figure and alias matching: CD44, MYD88, IL1B

Caption: A proposed model for the LMW-HA-induced CD44 interaction with TLRs and MyD88/NF-κB signaling in breast tumor cells: The interaction between LMW-HA and CD44 induces a multi-molecular complex containing CD44, AFAP-110, TLR2/TLR4 and MyD88 (step 1) which then promotes AFAP-110-F-actin binding and cytoskeleton activation (step 2) resulting in tumor cell invasion. At the same time, MyD88 and NF-κB, due to LMW-HA/CD44-TLR-mediated activation (together with cytoskeleton function), promotes both MyD-88 and NF-κB nuclear translocation (step 3) and NF-κB-specific transcriptional activation (step 4). NF-κB is known to be involved in transcription of specific target genes such as IL-1β (cytokine) and IL-8 (chemokine) (step 5). Consequently, the production of pro-inflammatory cytokines (IL-1β) and chemokines (IL-8) causes inflammatory responses, critical components in the tumorigenesis pathway. Taken together, these results clearly indicate that LMW-HA-CD44 interaction with AFAP-110 and TLRs plays a pivotal role in stimulating F-actin-mediated cytoskeleton function and MyD88-NF-κB signaling leading to the concomitant stimulation of cell invasion and pro-inflammatory cytokine/chemokine production in breast tumor cells.
